Pathway figure: The roles of Ras and Mob2 in S
Paper: The Ras/Protein Kinase A Pathway Acts in Parallel with the Mob2/Cbk1 Pathway To Effect Cell Cycle Progression and Proper Bud Site Selection. Lisa Schneper, et al. Eukaryot Cell. 2004 Feb;3(1):108-120. PMC329503, FIG. 9
Automatic matches of the figure's words to Homo sapiens gene names (unchecked): PAG1, MOB2, TPK1, RHO, ACE2

Caption: Model for the roles of Ras and Mob2 in S. cerevisiae. Ras proteins have PKA-independent functions in mitotic exit and actin repolarization and PKA-dependent functions affecting metabolism, transcription, and cell growth. Cbk1, together with Mob2, regulates the Ace2 transcription factor, effecting daughter cell-specific gene expression. Cbk1 and Mob2 have additional Ace2-independent functions in regulating apical growth and mating projection formation. Hym1 interacts with Kic1 and Sog2, and this complex along with Pag1 interacts with Cbk1 to promote its localization and function. Data presented in this report demonstrate that the Ras/PKA and Cbk1/Mob2 pathways play parallel roles in cell growth and bud site selection, likely through regulation of Rho1 (see Discussion for details). Cbk1 and the Ras/PKA pathway independently repress cellular trehalose levels through a different mechanism.
